Current therapeutics against HCV
Current therapeutics against HCV. Chayan Bhattacharjee, et al. Virusdisease. 2021 Jun;32(2):228-243. PMC8279913, F2

Innate immune response to HCV infection and sites of intervention. Innate immune response to trigger interferon signalling upon HCV infection is depicted. Presence of viral RNA activates PRR (pattern recognition receptors) on the cell surface, cytoplasm, and endosomes and help to initiate an immunogenic response via PAMP (pathogen-associated molecular pattern). IRES (internal ribosome entry site) of HCV is recognized by RNA-dependent PKR (protein kinase R) whereas RIG-I (retinoic acid inducible gene I), another PRR recognizes unique features of sequences present in 3’ and 5’ region of HCV RNA. After viral recognition by RIG-I and PKR, longer HCV dsRNA intermediates activate endosomal TLR 3 (toll-like-receptor 3). Upon activation, PKR and RIG-I bind to MAVS (Mitochondrial antiviral signalling protein, also called VISA, IPS-1 and CARDIF) which via ubiquitinylation of Traf6 ultimately results in upregulation of interferon synthesis via the JNK pathway and activation of NFκB. Simultaneously, TLR3 signals are transmitted via the adapter molecule IFN-β /TRIF (Toll/IL-1 receptor domain-containing adapter inducing interferon-β). ds RNA activated protein kinase R (PKR) plays a major role in host antiviral defence, by phosphorylating and thereby inhibiting eIF2α (eukaryotic elongation initiation factor 2α subunit). Inhibition of eIF2α decreases cellular mRNA translation which may ultimately culminate in induction of apoptosis. HCV can however escape via induced phosphorylation of protein kinase R thereby inactivating it and is one of the probable reason for HCV persistence. Either way, viral protein synthesis is not affected by PKR induced stall in mRNA translation due to an IRES (internal ribose entry site) dependent manner. HCV can also escape immune response by NS3-4A serine protease complex mediated cleavage of MAVS and TRIF. This blocks the production of IFN-β in infected liver cells. Circulating dendritic cells and macrophages are also activated to produce an interferon response upon activation by PAMPS in the hepatocytes. Ultimately in response to activation by NFκB and JNK pathway, interferons are secreted which aim to create an antiviral state. Red stop dash arrows indicate points of intervention by viral proteins to stop the onset of immune response

Automatic matches of the figure's words to Homo sapiens gene names (unchecked): MAVS, TRAF6, TLR3
Automatic matches of the figure's words to Mus musculus gene names (unchecked): Rig1, Mavs, Traf6, Tlr3
